# probable enoyl-CoA hydratase/isomerase (PA0745)

Organism: Pseudomonas aeruginosa PAO1
Location: Cytoplasmic
General function: metabolic process
Specific function: catalytic activity

## Reactions
D-3-HYDROXYACYL-COA => Cis-2-enoyl-CoAs + Water
L-3-HYDROXYACYL-COA => TRANS-D2-ENOYL-COA + Water
Long-Chain-3S-Hydroxyacyl-CoAs => Long-Chain-Trans-23-Dehydroacyl-CoA + Water

## Gene Ontology
Function: catalytic activity
Process: metabolic process